Pathway figure: Model summarizing the hypothesis on narciclasine-mediated apoptosis
Paper: The Amaryllidaceae Isocarbostyril Narciclasine Induces Apoptosis By Activation of the Death Receptor and/or Mitochondrial Pathways in Cancer Cells But Not in Normal Fibroblasts. Patrick Dumont, et al. Neoplasia. 2007 Sep;9(9):766-776. PMC1993861, F7
Candidate Homo sapiens genes, from OCR of the figure and alias matching: FAS, BID, BAX, FADD

Caption: Model summarizing the hypothesis on narciclasine-mediated apoptosis. After the formation of FAS and DR4 DISC and the recruitment of caspase-8, downstream signaling pathways are cell type-dependent. In PC-3 cells (type I), apoptosis proceeds by the direct activation of effector caspases by caspase-8. In contrast, MCF-7 cells (type II) amplify apoptotic signals by triggering the mitochondrial pathway, as these cells lack caspase-3 [].
